Organism: Homo sapiens
Source: CollecTRI
Content: signed transcription factor to target gene interactions collected from curated and text-mined resources

Targets with no sign in the literature, counted as activated by default (1):
- HBB (hemoglobin subunit beta): ExTRI; PMID 23071114

Transcription factor: ADNP2 (ADNP homeobox 2)
